Glycolysis in Nostoc punctiforme (strain ATCC 29133 / PCC 73102)

Class: Carbohydrate degradation

Sub-pathway: D-glyceraldehyde 3-phosphate and glycerone phosphate from D-glucose
Step 2 of 4: Glucose-6-phosphate isomerase, gene pgi (Npun_F3925), UniProt B2J5F1, EC 5.3.1.9
  alpha-D-glucose 6-phosphate = beta-D-fructose 6-phosphate [RHEA:11816]
  Location: Cytoplasm
  Function: Catalyzes the reversible isomerization of glucose-6-phosphate to fructose-6-phosphate.
  Evidence for the pathway: by sequence model

Sub-pathway: D-glyceraldehyde 3-phosphate from glycerone phosphate
Step 1 of 1: Triosephosphate isomerase, gene tpiA (Npun_R4322), UniProt B2JA20, EC 5.3.1.1
  D-glyceraldehyde 3-phosphate = dihydroxyacetone phosphate [RHEA:18585]
  Location: Cytoplasm
  Function: Involved in the gluconeogenesis. Catalyzes stereospecifically the conversion of dihydroxyacetone phosphate (DHAP) to D-glyceraldehyde-3-phosphate (G3P).
  Evidence for the pathway: by sequence model

Sub-pathway: pyruvate from D-glyceraldehyde 3-phosphate
Step 2 of 5: Phosphoglycerate kinase, gene pgk (Npun_F5938), UniProt B2ITU1, EC 2.7.2.3
  (2R)-3-phosphoglycerate + ATP = (2R)-3-phospho-glyceroyl phosphate + ADP [RHEA:14801]
  Location: Cytoplasm
  Evidence for the pathway: by sequence model
Step 3 of 5: 2,3-bisphosphoglycerate-independent phosphoglycerate mutase, gene gpmI (Npun_R4351), UniProt B2ITL6, EC 5.4.2.12
  (2R)-2-phosphoglycerate = (2R)-3-phosphoglycerate [RHEA:15901]
  Cofactors: Mn(2+)
  Evidence for the pathway: by sequence model
Step 4 of 5: Enolase, gene eno (Npun_R3508), UniProt B2J1R2, EC 4.2.1.11
  (2R)-2-phosphoglycerate = phosphoenolpyruvate + H2O [RHEA:10164]
  Cofactors: Mg(2+)
  Location: Cytoplasm. Secreted. Cell surface
  Function: Catalyzes the reversible conversion of 2-phosphoglycerate (2-PG) into phosphoenolpyruvate (PEP). It is essential for the degradation of carbohydrates via glycolysis.
  Evidence for the pathway: by sequence model
